# heparan sulfate N-deacetylase/N-sulfotransferase NDST2
KEGG ortholog K02577
Symbol: NDST2
EC: 3.5.1.-, 2.8.2.8

[Reactions catalysed]
* Poly[(1->4)-beta-D-glucuronosyl-(1->4)-N-acetyl-alpha-D-glucosaminyl] + H2O <=> Heparosan D-glucuronate + Acetate (R13046)
* 3'-Phosphoadenylyl sulfate + Heparosan D-glucuronate <=> Adenosine 3',5'-bisphosphate + Heparosan-N-sulfate D-glucuronate (R13047)

[Pathways]
* Glycosaminoglycan biosynthesis - heparan sulfate / heparin (map00534)
* Metabolic pathways (map01100)

[Modules]
* Glycosaminoglycan biosynthesis, heparan sulfate backbone (M00059)

[Functional classification]
* KEGG Orthology (KO) > Brite Hierarchies > Protein families: metabolism > Glycosyltransferases
* Enzymes > 2. Transferases > 2.8  Transferring sulfur-containing groups > 2.8.2  Sulfotransferases > 2.8.2.8  [heparan sulfate]-glucosamine N-sulfotransferase
* Glycosyltransferases > Unclassified > Sulfotransferases

[Genes in model organisms]
* Homo sapiens (human): NDST2
* Mus musculus (house mouse): Ndst2
* Drosophila melanogaster (fruit fly): 3L:<6495680..>6550104 sfl
* Rattus norvegicus (rat): Ndst2
* Danio rerio (zebrafish): ndst2a, ndst2b

[Cross-references]
* GO: 0102140 0015016

[References]
* Aikawa J and Esko JD. Molecular cloning and expression of a third member of the heparan sulfate/heparin GlcNAc N-deacetylase/ N-sulfotransferase family. J Biol Chem 274:2690-5 (1999) PMID:9915799
* Pikas DS et al. Overexpression of different isoforms of glucosaminyl N-deacetylase/N-sulfotransferase results in distinct heparan sulfate N-sulfation patterns. Biochemistry 39:4552-8 (2000) doi:10.1021/bi992524l
* Duncan MB et al. Characterization of the N-deacetylase domain from the heparan sulfate N-deacetylase/N-sulfotransferase 2. Biochem Biophys Res Commun 339:1232-7 (2006) doi:10.1016/j.bbrc.2005.11.142
